Automatic matches of the figure's words to Homo sapiens gene names (unchecked): SOX2, KLF4, LIF, CDH1

Caption: Various states of pluripotency. mESCs are derived from E3.5 mouse blastocysts in the presence of BMP + LIF. Epi-SCs are derived from E5.5–E5.75 post-implantation epiblasts in the presence of activin and bFGF. FAB-SCs can be derived from mouse blastocysts in the presence of bFGF, activin, BIO and an anti-LIF antibody. Cell-fate changes induced by cell-culture conditions are indicated by a red dotted arrow. hiPSCs derived in the presence of the four factors alone, and hESCs derived from human blastocysts, more closely resemble Epi-SCs (black dotted line). hiPSCs derived in the presence of hLIF and the signalling pathway inhibitors PD0325901, A-83-01 and CHIR99021, resemble mESCs (black dotted line). The developmental potential of the cell types is colour coded as follows: dark green depicts fully pluripotent cells, light green depicts cells that cannot form chimaeras and yellow depicts cells that are not pluripotent (based on embryoid body and teratoma-formation assays). The pluripotency of hESCs and hiPSCs can be judged only by embryoid body and teratoma-formation assays. The limited differentiation potential of FAB-SCs can be rescued by culturing them in the presence of LIF/BMP4 or by overexpression of E-cadherin. Epi-SCs can acquire an ESC fate by KLF4 overexpression in conjunction with mESC culture conditions. Notably, reprogramming to an earlier developmental state or transdifferentiation—that is, cell-fate changes between somatic lineages—seems to require ectopic gene expression, whereas forward conversion—that is, ESC to Epi-SC—needs only a change in culture conditions. Ab, antibody; bFGF, basic fibroblast growth factor; BIO, 6-bromoindirubin-3-oxime; BMP, bone morphogenetic protein; E, embryonic day; Epi-SC, epiblast stem cell; FAB-SC, fibroblast growth factor/activin/BIO-stem cell; hESC, human embryonic stem cell; hiPSC, human induced pluripotent stem cell; hLIF, human leukaemia inhibitory factor; KLF4, kruppel-like factor 4; LIF, leukaemia inhibitory factor; mESC, murine embryonic stem cell; OCT4, octamer 4.
Paper: Induced pluripotent stem cells and the stability of the differentiated state. Alan Colman, et al. EMBO Rep. 2009 Jul;10(7):714-721. PMC2727431, F1
Pathway figure: Various states of pluripotency
